# MOCO_RNA_motif regulon

Organism: Geobacter uraniumreducens Rf4
Source: RegPrecise 3
Regulator type: RNA regulatory element
Size: 9 genes in 3 operons
Method: comparative genomics reconstruction; positions are relative to the first gene's start codon

Regulated operons:
- aor. Element: AAACACATCATCTCC... at -149 (score 73.7). Genes: aor (Gura_2421): Tungsten-containing aldehyde ferredoxin oxidoreductase (EC 1.2.7.5).
- moaE-tupB-tupA-tupC-moeA-moaC-moaB. Element: GAAACTGACGCTCTC... at -210 (score 71.3). Genes: moaE (Gura_3545): Molybdenum cofactor biosynthesis protein MoaE; tupB (Gura_3544): ABC-type tungstate transport system, periplasmic binding protein; tupA (Gura_3543): ABC-type tungstate transport system, permease protein; tupC (Gura_3542): ABC-type tungstate transport system, ATP-binding protein; moeA (Gura_3541): Molybdopterin biosynthesis protein MoeA; moaC (Gura_3540): Molybdenum cofactor biosynthesis protein MoaC; moaB (Gura_3539): Molybdenum cofactor biosynthesis protein MoaB.
- aor3. Element: CACACCTGTTTTTCT... at -155 (score 68.6). Genes: aor3 (Gura_3550): Tungsten-containing aldehyde:ferredoxin oxidoreductase (EC 1.2.7.5).

Biological process: Molybdopterin biosynthesis; Tungsten homeostasis; Molybdenum homeostasis
Effector: Molybdenum
Regulator family: RF01055
Regulog: MOCO_RNA_motif - Desulfuromonadales
